Current evidence for extracellular vesicle crosstalk in the homeostatic bone marrow microenvironment
Extracellular vesicles in the hematopoietic microenvironment. John T. Butler, et al. Haematologica. 2018 Mar;103(3):382-394. PMC5830368, F2

Current evidence for extracellular vesicle crosstalk in the homeostatic bone marrow microenvironment. (A) MSC-derived EVs signal to HSPCs through the TLR-4 pathway, resulting in myeloid biased expansion. (B) Megakaryocyte-derived MVs are internalized by HSPCs and increase differentiation of new megakaryocytes through RNA-mediated signaling. (C) Hypoxia induces erythroleukemia cells to release EVs containing miR-486 which increases erythroblastic differentiation by targeting Sirt1 in HSPCs. (D) G-CSF infusion stimulates the release of EVs containing miR-126 that act to down-regulate VCAM-1 in HSPCs, resulting in their mobilization out of the BM. (E) HSPCs autoregulate stem potential by packaging and releasing critical secretory proteins through the exosomal pathway via the action of VPS33B. ANGPTL-2/3; angiopoietin-like protein 2 and 3; BM: bone marrow; CMP: common myeloid progenitor; EB: erythroblast; EVs: extracellular vesicles; G-CSF: granulocyte colony-stimulating factor; GMP; granulocyte monocyte progenitor; HSPC: hematopoietic stem and progenitor cell; Mk: megakaryocytes; MkB: megakaryoblast; MSC: mesenchymal stem cell; miR: microRNA; MV: microvesicles; TLR-4: Toll-like receptor 4; TPO: thrombopoietin; VCAM-1: vascular cell adhesion molecule; VPS33B: vacuolar protein sorting-associated protein 33B.

Text mining of the figure suggests these Homo sapiens genes: MSC, VCAM1, TPO, ANGPTL3, ANGPTL2
